Source: MetaCyc pathway diagram

Processes:
1. glutathione + RX => HX + a glutathione-S-conjugate
   catalysed by: glutathione S-transferase A2; 1-chloro-2,4-dinitrobenzene glutathione S-transferase [multifunctional]; YLL060C [nucleus]; YIR038C [endoplasmic reticulum membrane]; glutathione S-transferase A1; glutathione S-transferase; MAAI; glutathione S-transferase A heterodimer (glutathione S-transferase A1 subunit, glutathione S-transferase A2 subunit)
2. a glutathione-S-conjugate + H2O => an [L-cysteinylglycine]-S-conjugate + glu
   catalysed by: YLR299W [vacuolar membrane]; GGT1; glutathione γ-glutamyl hydrolase/transpeptidase 4 [vacuole]; γ-glutamyl transferase 5 (γ-glutamyltransferase 5 large subunit, γ-glutamyltransferase 5 small subunit)
3. H2O + an [L-cysteinylglycine]-S-conjugate => gly + an L-cysteine-S-conjugate
   catalysed by: cysteinylglycinase / cytosolic leucyl aminopeptidase; aminopeptidase M (needs or is activated by Zn2+) (inhibited by bestatin); TpdA (inhibited by o-phenanthroline, dipicolinate)
4. an L-cysteine-S-conjugate => a thiol + 2-aminoprop-2-enoate
5. 2-aminoprop-2-enoate => 2-iminopropanoate
6. H2O + 2-iminopropanoate => pyruvate + ammonium
   catalysed by: RidA
7. an L-cysteine-S-conjugate + acetyl-CoA => H+ + coenzyme A + a mercapturate
   catalysed by: cysteine-S-conjugate N-acetyltransferase [smooth endoplasmic reticulum membrane] (inhibited by p-chloromercuribenzoate [smooth endoplasmic reticulum membrane], N-ethylmaleimide [smooth endoplasmic reticulum membrane]); N-acetyltransferase 8 [extracellular region]; cysteine-S-conjugate N-acetyltransferase
8. H2O + a glutathione-S-conjugate + ATP => phosphate + H+ + a glutathione-S-conjugate [extracellular region] + ADP
   catalysed by: YDR135C [vacuolar membrane]; YLL048C [vacuolar membrane]; MRP1 [extracellular region]

Pathway name: glutathione-mediated detoxification I

Identifier: PWY-4061
